BORCS6 (Homo sapiens): relations recorded in Comparative Toxicogenomics Database
This database curates links between chemicals and genes. Its gene-to-gene pairs are inferred by rule, often only because both genes are linked to the same chemical, so the cited papers may not show a direct effect.

BORCS6 has its expression controlled by INS [PMID 28628672].
BORCS6 has its state changed by OGA.
BORCS6 is affected by 3-isobutyl-1-methyl-7H-xanthine [PMID 28628672]; FR900359 [PMID 37730182]; N(alpha)-methyl-L-tryptophan [PMID 31054353]; aflatoxin B1 [PMID 27153756]; benzo[a]pyrene [PMID 27901495]; bisphenol A [PMID 28628672]; cadmium atom [PMID 35301059]; caffeine [PMID 35688186]; carcinogenic agent [PMID 22269147]; cisplatin [PMID 27594783]; dexamethasone [PMID 28628672]; diazinon [PMID 22964155]; enzyme inhibitor [PMID 23301498]; indometacin [PMID 28628672]; leflunomide [PMID 28988120]; niclosamide [PMID 36318118]; sunitinib [PMID 31533062]; urethane [PMID 28818685].